Protein: SOX4 (SRY-box transcription factor 4)
Species: Homo sapiens
Database: PhosphoSitePlus regulatory sites
Protein type: DNA-binding; Transcription factor
UniProt: Q06945

Modified sites with a known effect (1):
- K95 acetylation: EISKRLGkRWKLLKD | domain HMG_box | process: chromatin organization, altered; cell differentiation, induced; transcription, induced | PMID 26291311
